# AKR1C4 mutation
KEGG variant 1109v1, Homo sapiens
Type: Loss of function
Gene: AKR1C4  aldo-keto reductase family 1 member C4

[Variations]
- mutations; OmimVar: 600451

[Networks]
- Steroid hormone biosynthesis (nt06019)

[Diseases]
- 46,XY gonadal dysgenesis (H00607)

[References]
- Fluck CE et al. Why boys will be boys: two pathways of fetal testicular androgen biosynthesis are needed for male sexual differentiation. Am J Hum Genet 89:201-18 (2011) PMID:21802064
